IPL1
Saccharomyces cerevisiae S288C, Gene Ontology annotations (SGD)

Regulator gene: S000006130, aurora kinase

Targets (4):
- DAM1 (S000003345), Dam1p: target of protein kinase activity, direct assay, PMID 11799062
- SHE1 (S000000127), She1p: target of protein kinase activity, direct assay, PMID 23142046
- CDC13 (S000002379), telomere-binding protein CDC13: target of protein kinase activity, direct assay, PMID 25387524
- CNN1 (P43618), centromere-binding protein CNN1: target of protein serine/threonine kinase activity, direct assay, PMID 22561345
